pycnogenols
Rattus norvegicus, Comparative Toxicogenomics Database, MeSH C024070

Pycnogenols results in decreased expression of protein:
- Cat, Gsr (PMID 20433812)

Pycnogenols results in increased activity of protein:
- Casp3 (PMID 15146544)

Interactions in context:
- pycnogenols inhibits the reaction [APP protein results in increased activity of CASP3] (PMID 12117551)
- pycnogenols inhibits the reaction [Carbon Tetrachloride results in decreased activity of CAT protein] (PMID 17886222)
- pycnogenols inhibits the reaction [Cisplatin results in decreased activity of CAT protein] (PMID 20676799)
- pycnogenols inhibits the reaction [Potassium Dichromate results in decreased activity of CAT protein] (PMID 19665454)
- pycnogenols inhibits the reaction [Cisplatin results in increased activity of MPO protein] (PMID 20676799)

Effects on cell and tissue processes:
- pycnogenols inhibits the reaction [APP protein results in increased apoptotic DNA fragmentation], in Adrenal Glands, PC12 Cells (PMID 12117551)
- pycnogenols inhibits the reaction [APP protein results in increased apoptotic process], in Adrenal Glands, PC12 Cells (PMID 12117551)
- pycnogenols inhibits the reaction [Ethanol results in increased apoptotic process], in Cerebellum, Cells, Cultured (PMID 15146544)
